Organism: Lactobacillus salivarius subsp. salivarius UCC118
Source: RegPrecise 3
Regulator type: RNA regulatory element
Size: 2 genes in 2 operons
Method: comparative genomics reconstruction; positions are relative to the first gene's start codon

Regulated operons:
Operon brnQ
  Element: AAAGAACGCAATGAG... at -378 (score 97.8)
  brnQ (LSL_1636): Branched-chain amino acid transport system carrier protein
Operon ileS
  Element: TAATTTATTTCTGAA... at -274 (score 77.3)
  ileS (LSL_1042): Isoleucyl-tRNA synthetase (EC 6.1.1.5)

Regulon: T-box(Ile) regulon
Biological process: Amino acid metabolism
Effector: Ile-tRNA
Regulator family: RF00230
Regulog: T-box(Ile) - Lactobacillaceae
